atromentin biosynthetic gene cluster from Suillus grevillei (MIBiG BGC0002277)

Organism: Suillus grevillei (NCBI taxon 5382)
Biosynthetic class: NRPS, Type I
Locus: JQ681152.1, positions 11907-15051. Evidence linking the locus to the compound: Heterologous expression; Enzymatic assays
Annotation: completeness unknown, quality questionable.

Compounds
- atromentin: SMILES C1=CC(=CC=C1C2=C(C(=O)C(=C(C2=O)O)C3=CC=C(C=C3)O)O)O; database ids npatlas:NPA018419

Genes, in cluster order
- greA (AFB76152.1; 958 aa, - strand): atromentin synthetase. predicted role: biosynthetic; domain order AMP-binding - PP-binding - Thioesterase

Assembly line
Module Unk01 on greA (NRPS type1): adenylation selecting 4-hydroxyphenylpyruvic acid, phenylpyruvic acid [ATP-PPi exchange assay [PMID 22730234]]

References: PMID 22730234, doi:10.1002/cbic.201200187